Simplified model of factor VII-activating protease (FSAP) activation during melioidosis
Diabetes-independent increase of factor VII-activating protease activation in patients with Gram-negative sepsis (melioidosis). H K de Jong, et al. J Thromb Haemost. 2015 Jan;13(1):41-46. PMC4309501, Figure 2

Simplified model of factor VII-activating protease (FSAP) activation during melioidosis. During infection, Burkholderia pseudomallei is recognized by innate immune effector cells such as neutrophils, which in turn release proinflammatory cytokines. When initiated, the immune cascade leads to programmed cell death, activation of the complement system, and activation of coagulation. The last of these can cause microvascular thrombosis, which can lead to extensive tissue damage and cell death. FSAP circulates as a single-chain inactive protease in plasma, and is activated upon contact with circulating histones and either late apoptotic or necrotic cells. Plasma-derived FSAP binds to dead cells and, when activated, results in the release of nucleosomes. FSAP-induced nucleosome release might be harmful to the host by propagating the proinflammatory response, and nucleosomes, in turn, can cause further tissue damage, contributing to multiorgan failure (MOF). Activated FSAP (FSAPA), which detaches from dead cells, will immediately be inactivated by plasma inhibitors, such as α2-antiplasmin (AP), tissue factor pathway inhibitor (TFPI), and plasminogen activator inhibitor-1 (PAI-1). FSAPI, inactivated FSAP.

Possible Homo sapiens genes, matched automatically to the figure's text: U2SURP, KAT8, HABP2, SERPINE1
